Pathway figure: Targeting Mutant Fibroblast Growth Factor Receptors in Cancer.
Paper: Targeting Mutant Fibroblast Growth Factor Receptors in Cancer. Heidi Greulich, et al. Trends Mol Med. ;17(5):10.1016/j.molmed.2011.01.012. PMC3809064, F1
Possible Homo sapiens genes, matched automatically to the figure's text: IL1A, SOS1, GRB2, FRS2, GAB1, CBL

Caption: Schematic diagram of signal transduction pathway activated by ligand-stimulated FGFRs.Ligand specificity is determined in part by an alternative splicing event in the C-terminal half of the third immunoglobulin domain (bright blue) in which either exon 8 or exon 9 can be used, producing the IIIb and IIIc isoforms, respectively. Ligand binding results in receptor autophosphorylation in the kinase domain region and phosphorylation of FRS2, which initiates a signaling cascade resulting in activation of the AKT and ERK downstream signaling pathways.
